Organism: Salmonella heidelberg (strain SL476)

Sub-pathway: glycine from L-threonine
Step 1 of 2: L-threonine 3-dehydrogenase, gene tdh (SeHA_C4033), UniProt B4T9A1, EC 1.1.1.103
  L-threonine + NAD(+) = (2S)-2-amino-3-oxobutanoate + NADH + H(+) [RHEA:13161]
  Cofactors: Zn(2+)
  Location: Cytoplasm
  Function: Catalyzes the NAD(+)-dependent oxidation of L-threonine to 2-amino-3-ketobutyrate.
  Evidence for the pathway: by sequence model

Pathway: L-threonine degradation via oxydo-reductase pathway (amino-acid degradation) in Salmonella heidelberg (strain SL476).
